Pathway figure: Long and short non-coding RNA and radiation response: a review
Paper: Long and short non-coding RNA and radiation response: a review. Jared M. May, et al. Transl Res. ;233:162-179. PMC8475769, F4

Caption: Schematic depicting the pathways of 3 circRNAs, circRNA_100367, circPITX1, circTUBD1, in modulating radiation response. circRNA_100367 sponges miR-217, which prevents miR-217 from targeting the Wnt pathway resulting in increased radioresistance. By silencing circPITX1, its target miR-329-3p can target Nek2 and results in increased radiosensitivity. By silencing circTUBD1, which is upregulated after irradiation, its target miR-146a-5p can target TRL4, which leads to increased apoptosis and decreased pro-inflammatory cytokines.
